Calcium signalling pathway (map04020) obtained from KEGG database with official permission and guidance from Kanehisha Laboratories (permission ref 200,290)
Transcriptomic profiling of feline teeth highlights the role of matrix metalloproteinase 9 (MMP9) in tooth resorption. S. Lee, et al. Sci Rep. 2020;10:18958. PMC7641192, F3

Calcium signalling pathway (map04020) obtained from KEGG database with official permission and guidance from Kanehisha Laboratories (permission ref 200,290). Expressed genes are coloured with red indicating relative up-regulation and with green indicating down-regulation in TR + ve teeth.

Automatic matches of the figure's words to Homo sapiens gene names (unchecked): MCU, PLN, CAV3, BCR
